Candidate Homo sapiens genes, from OCR of the figure and alias matching: PTEN, TSC2, TSC1, RICTOR, RHEB, MTOR
Candidate Mus musculus genes, from OCR of the figure and alias matching: Pten, Tsc2, Tsc1, Rictor, Rheb, Mtor

Caption: The PI3K/Akt/mTOR pathway and relative inhibitors in NHL. Once RTKs binding to the growth factors, the PI3K signaling pathway is triggered. Activated PI3K could phosphorylate PI (4,5) P2 (PIP2) to produce PI(3,4,5)P3 (PIP3). This process is negatively regulated by PTEN. Akt inhibits the Rheb GTPase activity of TSC1/TSC2 dimer by phosphorylating TSC2. Then activated Rheb stimulates mTOR to phosphorylate the p70S6 and 4E-binding protein (4EBP-1), resulting in dysregulation of protein synthesis and cell survival. On the other hand, mTORC2, another type of mTOR complex, could phosphorylate Akt and promote the complete activation of it.
Paper: Clinical development of phosphatidylinositol 3-kinase inhibitors for non-Hodgkin lymphoma. Xiaosheng Fang, et al. Biomark Res. 2013;1:30-30. PMC4177547, F1
Pathway figure: PI3K/Akt/mTOR pathway and relative inhibitors in NHL
